MNXR148488: Pentachlorophenol,NADPH:oxygen oxidoreductase (hydroxylating, dechloronating)

Reaction: 2,3,5,6-tetrachlorohydroquinone (MNXM1622) + 2 NADP(+) (MNXM5) + chloride (MNXM735978) + H2O (WATER) = pentachlorophenol (MNXM2853) + O2 (MNXM735438) + 2 NADPH (MNXM738702)
Mass and charge balanced.
Compounds:
- 2,3,5,6-tetrachlorohydroquinone (MNXM1622; chebi:57994), C6Cl4O2, charge -2, SMILES [O-]C1=C(Cl)C(Cl)=C([O-])C(Cl)=C1Cl
- NADP(+) (MNXM5; chebi:58349), C21H25N7O17P3, charge -3, SMILES NC(=O)C1=CC=C[N+]([C@@H]2O[C@H](COP(=O)([O-])OP(=O)([O-])OC[C@H]3O[C@@H](N4C=NC5=C4N=CN=C5N)[C@H](OP(=O)([O-])[O-])[C@@H]3O)[C@@H](O)[C@H]2O)=C1
- chloride (MNXM735978; chebi:17996), Cl, charge -1, SMILES [Cl-]
- H2O (WATER; mnx:WATER), H2O, charge 0, SMILES [H]O[H]
- pentachlorophenol (MNXM2853; chebi:58217), C6Cl5O, charge -1, SMILES [O-]C1=C(Cl)C(Cl)=C(Cl)C(Cl)=C1Cl
- O2 (MNXM735438; chebi:15379), O2, charge 0, SMILES O=O
- NADPH (MNXM738702; chebi:57783), C21H26N7O17P3, charge -4, SMILES NC(=O)C1=CN([C@@H]2O[C@H](COP(=O)([O-])OP(=O)([O-])OC[C@H]3O[C@@H](N4C=NC5=C4N=CN=C5N)[C@H](OP(=O)([O-])[O-])[C@@H]3O)[C@@H](O)[C@H]2O)C=CC1
EC numbers: 1.14.13.50 (pentachlorophenol monooxygenase)

The same reaction in each source database:
- SABIO-RK 3718: 2 H+ + 2 NADPH + O2 + Pentachlorophenol = H2O + Cl- + 2 NADP+ + Tetrachlorohydroquinone
- ModelSEED rxn06545 (Pentachlorophenol,NADPH:oxygen oxidoreductase (hydroxylating, dechloronating); PCP hydroxylase; R03982; pentachlorophenol dehalogenase; pentachlorophenol hydroxylase; pentachlorophenol monooxygenase): 2 NADPH + O2 + H+ + PCP = H2O + 2 NADP + Cl- + Tetrachlorohydroquinone
